wzxB, putative polisoprenol-linked O-antigen transporter (Escherichia coli K-12)

Lipid-related gene in the LIPID MAPS Proteome Database (LMP007578). Gene ID 946557. UniProt P37746.

Synonyms: ECK2031; JW2022; rfbX; wzx
Summary: RfbX, also known as WzxB, is a member of the Polysaccharide Transporter (PST) Family . [More information is available at EcoCyc: EG11980].
GO process: athwayPO antigen biosynthetic process (IEA); cellular response to DNA damage stimulus (IMP); response to antibiotic (IMP); transport (IEA)
GO component: integral component of membrane (IEA); plasma membrane (IEA)
Domains: Polysacc_synth